Hexosamine and acetyl-CoA metabolite levels integrate signaling with cell growth and proliferation
Signaling in Control of Cell Growth and Metabolism. Patrick S. Ward, et al. Cold Spring Harb Perspect Biol. 2012 Jul;4(7):a006783. PMC3385956, Figure 5

Hexosamine and acetyl-CoA metabolite levels integrate signaling with cell growth and proliferation. In addition to being metabolized through glycolysis, fructose 6-phosphate can act as a nitrogen acceptor from glutamine and be converted to glucosamine 6-phosphate. Further metabolism through the hexosamine biosynthetic pathway results in UDP-N-acetylglucosamine (UDP-GlcNac). UDP-GlcNac can be used for N-linked-glycosylation reactions, including that involving growth factor receptor subunits as they are being processed in the ER. This glycosylation promotes the expression and localization of receptor subunits at the cell membrane, where they can respond to growth factor. Another metabolically sensitive protein modification occurs when acetyl-CoA is used as a substrate for the acetylation of histones in the nucleus, a modification that alters gene expression. The supply of acetyl-CoA for acetylation reactions depends on the activity of ATP-citrate lyase (ACL).

Possible Homo sapiens genes, matched automatically to the figure's text: AKT3, PIK3CB, PIK3R5, PIK3CA, PIK3R4, AKT2, PIK3CD, AKT1, PIK3CG, PIK3R6, PIK3R3, ACLY
